Kinetic measurements of one enzymatic reaction
Human herpesvirus 1: thymidine kinase (EC 2.7.1.21), TK (Q9QNF7). Source: Biophysical characterization of vaccinia virus thymidine kinase substrate utilization (PMID 17335913).
  forward direction; enthalpy change -93.37 J/mol, entropy change 56.94 J/mol, Gibbs free energy change -30.14 J/mol

Reaction: Thymidine + HSV-1 TK <-> Enzyme-ligand complex (SABIO-RK)